Regulon: TyrR regulon
Organism: Shewanella amazonensis SB2B
Source: RegPrecise 3
Regulator type: Transcription factor
Regulation mode: activator
Size: 37 genes in 18 operons
Method: comparative genomics reconstruction; positions are relative to the first gene's start codon
Biological process: Amino acid utilization
Effector: Tyrosine; Phenylalanine
Regulator family: TyrR
Regulator locus tag: Sama_2220
Regulog: TyrR - Shewanellaceae

Regulated operons:
- prlC. Site: TTGCAAAACCTGCTTTGCAC at -51 (score 4.3). Genes: prlC (Sama_3546): Oligopeptidase A (EC 3.4.24.70).
- aceB-aceA. Sites: TTGTAAATTAAATATTAAAT at -450 (score 4.1); GTGTATTAAAAATCTTACAG at -364 (score 3.7). Genes: aceB (Sama_2381): Malate synthase (EC 2.3.3.9); aceA (Sama_2380): Isocitrate lyase (EC 4.1.3.1).
- ipdC. Sites: ACGTAAGCCAGGCTTTCCAA at -203 (score 3.9); GTGTCACGCCCGGATGACAG at -138 (score 3.8). Genes: ipdC (Sama_1025): Indole-3-pyruvate decarboxylase (EC 4.1.1.74).
- aroA. Site: ATGGCAACAAATCTTGCAAT at -266 (score 3.8). Genes: aroA (Sama_1734): 5-Enolpyruvylshikimate-3-phosphate synthase (EC 2.5.1.19).
- putA. Site: TTGTCAAGTGGGCGTTACGC at -219 (score 4). Genes: putA (Sama_2676): Proline dehydrogenase (EC 1.5.99.8) (Proline oxidase) / Delta-1-pyrroline-5-carboxylate dehydrogenase (EC 1.5.1.12).
- hmgC-hmgB. Sites: GTGTAAAAAGAATTTGCCAG at -234 (score 4.3); CTGTATTTAAAAGTTTACAA at -150 (score 4.4). Genes: hmgC (Sama_2219): Fumarylacetoacetase (EC 3.7.1.2); hmgB (Sama_2218): Maleylacetoacetate isomerase (EC 5.2.1.2).
- pepD. Site: CTGGAAACTTTGGCTTCCAC at -123 (score 4.4). Genes: pepD (Sama_2519): Aminoacyl-histidine dipeptidase (Peptidase D) (EC 3.4.13.3).
- brnQ. Site: CTGTAATTCTGGCGTTACAC at -109 (score 4.5). Genes: brnQ (Sama_2740): Branched-chain amino acid transport system carrier protein.
- tyrR. Site: CTGTAAACAAGACTTGCCAC at -134 (score 4.6). Genes: tyrR (Sama_2220): Transcriptional regulator of aromatic amino acid biosynthesis.
- liuR-liuA-liuB-liuC-liuD-liuE-liuF-liuG. Site: CTGTAAGCTAAGCCTGACAC at -123 (score 4.2). Genes: liuR (Sama_1363): Predicted transcriptional regulator LiuR of leucine degradation pathway, MerR family; liuA (Sama_1362): Isovaleryl-CoA dehydrogenase (EC 1.3.99.10); liuB (Sama_1361): Methylcrotonyl-CoA carboxylase carboxyl transferase subunit (EC 6.4.1.4); liuC (Sama_1360): Methylglutaconyl-CoA hydratase (EC 4.2.1.18); liuD (Sama_1359): Methylcrotonyl-CoA carboxylase biotin-containing subunit (EC 6.4.1.4); liuE (Sama_1358): Hydroxymethylglutaryl-CoA lyase (EC 4.1.3.4); liuF (Sama_1357): Succinyl-CoA:3-ketoacid-coenzyme A transferase subunit A (EC 2.8.3.5); liuG (Sama_1356): Succinyl-CoA:3-ketoacid-coenzyme A transferase subunit B (EC 2.8.3.5).
- omp1-pep4. Site: GTGTAACTACATATTTACAA at -326 (score 4.8). Genes: omp1 (Sama_2026): TonB-dependent receptor; pep4 (Sama_2025): prolyl oligopeptidase family protein.
- pep2. Site: GTGTAACTCATATGTTACAC at -140 (score 4.6). Genes: pep2 (Sama_1201): peptidase M4 thermolysin.
- SO1117. Site: GTGGAAGCCAAAGTTTCCAG at -45 (score 4.4). Genes: SO1117 (Sama_2518): peptidase M17, leucyl aminopeptidase.
- phhA-phhB. Site: TTGTAATAAAAGCTTTACGA at -123 (score 4.3). Genes: phhA (Sama_2222): Phenylalanine-4-hydroxylase (EC 1.14.16.1); phhB (Sama_2221): Pterin-4-alpha-carbinolamine dehydratase (EC 4.2.1.96).
- bkdA1-bkdA2-bkdB. Site: CTGTAAAGCAATTAATACAT at -150 (score 4.3). Genes: bkdA1 (Sama_1709): Branched-chain alpha-keto acid dehydrogenase, E1 component, alpha subunit (EC 1.2.4.4); bkdA2 (Sama_1710): Branched-chain alpha-keto acid dehydrogenase, E1 component, beta subunit (EC 1.2.4.4); bkdB (Sama_1711): Dihydrolipoamide acyltransferase component of branched-chain alpha-keto acid dehydrogenase complex (EC 2.3.1.168).
- ivdA-ivdB-ivdC-ivdD-ivdE-ivdF-ivdG. Sites: GTGTCAATCTCAGTTCCCGC at -195 (score 3.8); CTGTAAATCCAGAGTGACAA at -173 (score 4.6). Genes: ivdA (Sama_1375): 3-ketoacyl-CoA thiolase [isoleucine degradation] (EC 2.3.1.16); ivdB (Sama_1376): Methylmalonate-semialdehyde dehydrogenase (EC 1.2.1.27); ivdC (Sama_1377): Branched-chain acyl-CoA dehydrogenase (EC 1.3.99.12); ivdD (Sama_1378): Enoyl-CoA hydratase [valine degradation] (EC 4.2.1.17) / Enoyl-CoA hydratase [isoleucine degradation] (EC 4.2.1.17); ivdE (Sama_1379): 3-hydroxyisobutyryl-CoA hydrolase (EC 3.1.2.4); ivdF (Sama_1380): 3-hydroxyisobutyrate dehydrogenase (EC 1.1.1.31); ivdG (Sama_1381): 3-hydroxyacyl-CoA dehydrogenase [isoleucine degradation] (EC 1.1.1.35).
- ldh. Site: GTGGAAAGCAAAATTGCCAC at -147 (score 5.1). Genes: ldh (Sama_2067): Leucine dehydrogenase (EC 1.4.1.9).
- tyrB. Site: ATTGCAAGATTTGTTGCCAT at -224 (score 3.8). Genes: tyrB (Sama_1733): Tyrosine aminotransferase (EC 2.6.1.42).
